# Transferred to 1.1.5.3
EC 1.1.2.1
Class: Oxidoreductases > Acting on the CH-OH group of donors > With a cytochrome as acceptor

Comment:
* Transferred entry: glycerolphosphate dehydrogenase. As the acceptor is now known, the enzyme has been transferred to EC 1.1.5.3, glycerol-3-phosphate dehydrogenase.

History:
* EC 1.1.2.1 created 1961, deleted 1965
